Pathway figure: Schematic representation of the biosynthetic pathway for anthocyanins and PAs
Paper: Early Steps in Proanthocyanidin Biosynthesis in the Model Legume Medicago truncatula. Yongzhen Pang, et al. Plant Physiol. 2007 Nov;145(3):601-615. PMC2048810, F1
Automatic matches of the figure's words to Homo sapiens gene names (unchecked): PTPRF
